FIBIN (Homo sapiens): relations recorded in Comparative Toxicogenomics Database
Gene-to-gene relations here were derived automatically, often by joining two papers through a shared chemical. They need not mean that one gene acts on the other.

FIBIN has its expression controlled by NOG [PMID 27188386]; TGFB1 [PMID 30165855].
FIBIN is affected by 17beta-estradiol [PMID 30165855]; Lactic Acid [PMID 30851411]; N-methyl-4-phenylpyridinium [PMID 32870474]; aflatoxin B1 [PMID 27153756]; avobenzone [PMID 31016361]; benzo[a]pyrene [PMID 27901495]; bisphenol A [PMID 31601247]; calcitriol [PMID 26485663]; cyclosporin A [PMID 27989131]; deguelin [PMID 33512557]; dorsomorphin [PMID 27188386]; entinostat [PMID 32870474]; ethylparaben [PMID 37690743]; formaldehyde [PMID 27664576]; fulvestrant [PMID 31601247]; hydroquinone [PMID 31256213]; iron dichloride [PMID 35984750]; medroxyprogesterone acetate [PMID 20843944]; methylmercury chloride [PMID 32870474, 34089799]; nickel atom [PMID 25583101]; oxidopamine [PMID 32870474]; phenylmercury acetate [PMID 26272509, 27188386]; rotenone [PMID 32870474]; sodium arsenite [PMID 34032870]; sunitinib [PMID 31533062].
FIBIN is affected by thifluzamide [PMID 33512557]; tunicamycin [PMID 33545341]; valproic acid [PMID 23179753, 24896083, 25979313, 29154799]; vorinostat [PMID 26272509, 27188386]; ziram [PMID 32870474].